Spermidine biosynthesis in Pectobacterium carotovorum subsp. carotovorum (strain PC1)

Class: Amine and polyamine biosynthesis

Sub-pathway: spermidine from putrescine
Step 1 of 1: Polyamine aminopropyltransferase, gene speE (PC1_3129), UniProt C6DC58, EC 2.5.1.16
  S-adenosyl 3-(methylsulfanyl)propylamine + putrescine = S-methyl-5'-thioadenosine + spermidine + H(+) [RHEA:12721]
  Location: Cytoplasm
  Evidence for the pathway: by sequence model
